Pemoline Drug Metabolism (SMP0130727, PW132395)

Organism: Homo sapiens
Category: Metabolic

Description:
Pemoline is a drug that is not metabolized by the human body as determined by current research and biotransformer analysis. Pemoline passes through the liver and is then excreted from the body mainly through the kidney.

Proteins:
Solute carrier organic anion transporter family member 1B1 (SLCO1B1, Q9Y6L6)

Compounds and other labels in the diagram:
Liver

References:
PMID 29126136, PMID 10358072, PMID 10601278, PMID 10644574